SynGO synapse annotation of Actg1
Organism: Rattus norvegicus
Type: Gene Ontology causal activity model
Rationale: Electron microscopy of post-embedding immunogold-labelled Rat cerebellar tissue sections (from P5, P12 and adult) stained with an antibody specific for γ-actin. γ-actin was localized to both the presynapse and postsynapse, but was especially present in the dendritic spines. .. Experimental description: Sprague-Dawley Rats
Gene products: Actg1

Annotated activities:
1. activity of Actg1 [electron microscopy, immunodetection assay: PMID 9875357]
   occurs in: postsynaptic actin cytoskeleton (part of cerebellum) [PMID 9875357]